TRIM44: pathway-derived functional interactions
Reactome functional interaction network. Organism: Homo sapiens.

- TRIM44 is acted on by [expression control] FOXA1, FOXA2, PRDM1.